Regulated entity: GADD45B
Type: protein
Organism: Homo sapiens
Identifier: O75293
Protein name: Growth arrest and DNA damage-inducible protein GADD45 beta

Curated causal relations that act on it:
- NfKb-p65/p50 (complex: NFKB1, RELA) increases the expression of GADD45B by transcriptional regulation (indirect).
  Evidence (PMID 11713530; Homo sapiens): Here we report that nf-kappab complexes downregulate the c-jun amino-terminal kinase (jnk) cascade, thus establishing a link between the nf-kappab and the jnk pathways. This link involves the transcriptional upregulation of gadd45beta/myd118, which downregulates jnk induced by the tnf receptor (tnf-r).
- Integrator complex (complex: INTS11, INTS3, INTS5, INTS8, INTS1, INTS12, INTS4, INTS14, INTS2, INTS9, INTS7, INTS13, INTS10, INTS6) represses the expression of GADD45B by transcriptional regulation (indirect).
  Evidence (PMID 25675981; Homo sapiens): The Integrator complex controls the termination of transcription at diverse classes of gene targets. Following INTS3 or INTS9 knockdown, the levels of SDC4, JUNB, FOSL1, and GADD45B increased, suggesting that the Integrator complex negatively regulates the transcription of these genes.